Compound: Copal-8-ol diphosphate
KEGG compound C20270
Also called: (13E)-8alpha-Hydroxylabd-13-en-15-yl diphosphate

Properties:
  Formula: C20H38O8P2
  Exact mass: 468.2042
  Mol weight: 468.46

Reactions:
  Copal-8-ol diphosphate <=> Geranylgeranyl diphosphate + H2O (R09967, EC 4.2.1.133)
  Copal-8-ol diphosphate + H2O <=> Sclareol + Diphosphate (R10241, EC 4.2.3.141)
  Copal-8-ol diphosphate <=> cis-Abienol + Diphosphate (R10276, EC 4.2.3.140)
  Copal-8-ol diphosphate <=> Manoyl oxide + Diphosphate (R11857, EC 4.2.3.190)

Pathways:
  Diterpenoid biosynthesis (map00904)
  Biosynthesis of secondary metabolites (map01110)

Classification:
  Lipids > PR  Prenol lipids > PR01 Isoprenoids > PR0104 C20 isoprenoids (diterpenes) > PR010403 Labdane and halimane diterpenoids

Cross-references:
  PubChem: 163312010
